Organism: Streptococcus pyogenes serotype M1

Member: Lipoprotein signal peptidase, gene lspA (SPy_0826), UniProt Q9A0D2, EC 3.4.23.36
  Release of signal peptides from bacterial membrane prolipoproteins. Hydrolyzes -Xaa-Yaa-Zaa-|-(S,diacylglyceryl)Cys-, in which Xaa is hydrophobic (preferably Leu), and Yaa (Ala or Ser) and Zaa (Gly or Ala) have small, neutral side chains.
  Location: Cell membrane; Multi-pass membrane protein
  Evidence for the pathway: by sequence model

Pathway: lipoprotein biosynthesis (signal peptide cleavage) (protein modification) in Streptococcus pyogenes serotype M1.
